Lipid IV(A) biosynthesis in Sulfurovum sp. (strain NBC37-1)

Class: Glycolipid biosynthesis

Sub-pathway: lipid IV(A) from (3R)-3-hydroxytetradecanoyl-[acyl-carrier-protein] and UDP-N-acetyl-alpha-D-glucosamine
Step 1 of 6: Acyl-[acyl-carrier-protein]--UDP-N-acetylglucosamine O-acyltransferase, gene lpxA (SUN_1111), UniProt A6Q9A7, EC 2.3.1.129
  a (3R)-hydroxyacyl-[ACP] + UDP-N-acetyl-alpha-D-glucosamine = a UDP-3-O-[(3R)-3-hydroxyacyl]-N-acetyl-alpha-D-glucosamine + holo-[ACP] [RHEA:67812]
  Location: Cytoplasm
  Function: Involved in the biosynthesis of lipid A, a phosphorylated glycolipid that anchors the lipopolysaccharide to the outer membrane of the cell.
  Evidence for the pathway: by sequence model
Step 2 of 6: UDP-3-O-acyl-N-acetylglucosamine deacetylase, gene lpxC (SUN_1975), UniProt A6QBQ9, EC 3.5.1.108
  a UDP-3-O-[(3R)-3-hydroxyacyl]-N-acetyl-alpha-D-glucosamine + H2O = a UDP-3-O-[(3R)-3-hydroxyacyl]-alpha-D-glucosamine + acetate [RHEA:67816]
  Cofactors: Zn(2+)
  Function: Catalyzes the hydrolysis of UDP-3-O-myristoyl-N-acetylglucosamine to form UDP-3-O-myristoylglucosamine and acetate, the committed step in lipid A biosynthesis.
  Evidence for the pathway: by sequence model
